- Oryza sativa subsp. indica (Rice): LECRK1 (A0A075F7E9; curator inference); MPK13 (A2X0M1); CDKG-1 (A2X6X1); MPK5 (A2XFC8); OSK3 (A2XFF4; by similarity); LECRK2 (A2XQD3; curator inference); CDKG-2 (A2XUW1); OsI_16820 (A2XW02; by similarity); CDKD-1 (A2Y4B6); OsI_021818 (A2YBX5); CDKF-1 (A2YCH5); OsI_023634 (A2YH41); WNK1 (A2YMV6); SAPK2 (A2YNT8); SAPK3 (A2ZAB5); NEK2 (A2ZMH2); BAK1 (B8BB68; curator inference); OSK4 (B8BBT7; by similarity); XA21 (Q1MX30; experimental; PMID:11927577); LECRK4 (Q25AG2; curator inference); LECRK3 (Q25AG3; curator inference); HD6 (Q9AR27; curator inference)
- Oryza sativa subsp. japonica (Rice): LECRKS7 (A0A0P0VIP0; physiological direction left-to-right; experimental; PMID:31833176); CERK1 (A0A0P0XII1; experimental; PMID:23498959); CPK1 (A2ZVI7; curator inference); CIPK28 (A3B529); HD6 (B6F107; curator inference); BSK3 (B9FDE0; curator inference); CPK14 (B9FKW9; curator inference); RLK10 (D7UPN3); ER2 (I1Z695; physiological direction left-to-right; curator inference; PMID:29692796); SAPK3 (P0C5D6); CDKA-1 (P29618); CDKA-2 (P29619); CDKD-1 (P29620); CPK23 (P53682; experimental; PMID:11910009); CPK19 (P53683; curator inference); CPK7 (P53684; curator inference); CIPK21 (Q0D4B2); SAPK2 (Q0D4J7); WNK5 (Q0D541); WNK1 (Q0D598); CPK18 (Q0D715; experimental; PMID:25035404); WNK3 (Q0D847); Os06g0291600 (Q0DCT8); TOR (Q0DJS1; curator inference; PMID:28230163); CPK5 (Q0DYK7; curator inference); MPK13 (Q0E459); CDKB2-1 (Q0J4I1); FLS2 (Q0JA29); LECRK3 (Q0JEU6; curator inference); CIPK11 (Q0JI49); NEK1 (Q10GB1; curator inference); CAMK1 (Q10KY3); CIPK10 (Q10LQ2); MPK5 (Q10N20); CIPK9 (Q10SC8); PID (Q2QM77); NEK2 (Q2QMH1; curator inference); CIPK4 (Q2QMI0); CPK27 (Q2QQR2; curator inference); CDKF-2 (Q2QSL4); CPK29 (Q2QVG8; curator inference); CPK28 (Q2QX45; curator inference); WNK9 (Q2QXC6); CPK26 (Q2QY37; curator inference); CIPK32 (Q2QY53); WNK8 (Q2QYL8); CIPK14 (Q2QYM3); PHOT1A (Q2QYY8); XA21 (Q2R2D5; by similarity); WSS1 (Q2R560; by similarity); WNK6 (Q2RA93); CPK25 (Q2RAV0; curator inference); CIPK33 (Q2RAX3); WNK7 (Q2RBE3); CIPK15 (Q2RBF0); PHOT1B (Q2RBR1); CDKE-1 (Q336M2); BSK1-2 (Q336V9; curator inference); MPK6 (Q336X9); MPK15 (Q53N72); CPK24 (Q53P85; experimental; PMID:16255173); MPK2 (Q5J4W4); Os01g0541900 (Q5JJY4); CDKC-2 (Q5JK68); CIPK8 (Q5JLD8); CIPK30 (Q5JLQ9); CIPK12 (Q5JLS2); CIPK22 (Q5KQF5); SAPK4 (Q5N942); MKK1 (Q5QN75); CIPK13 (Q5QNM6); MPK8 (Q5SN53); MPK11 (Q5VN19); MPK16 (Q5VP69); CPK2 (Q5VQQ5; curator inference); CIPK18 (Q5W736); PUB70 (Q5WA76); CIPK25 (Q5Z6X0); CDKF-1 (Q5Z754); GSK4 (Q5Z7J0; curator inference); MPK4 (Q5Z859); Os06g0724700 (Q5Z987); MPK12 (Q5Z9J0); FON1 (Q5Z9N5); MPK10 (Q5ZCI1); NEK4 (Q60DG4; curator inference); CIPK20 (Q60EY8); GSK2 (Q60EZ2; curator inference); SIK1 (Q658G7; physiological direction left-to-right; experimental; PMID:20128882); WNK2 (Q65X23); RLCK176 (Q65XV8; curator inference); MPK7 (Q67C40); SERK3 (Q67X31; curator inference); CIPK19 (Q68Y49); CPK22 (Q69IM9; curator inference); BRL1 (Q69JN6; curator inference); CIPK24 (Q69Q47); ER1 (Q69SP5; physiological direction left-to-right; curator inference; PMID:26280413); CPK9 (Q6AVI8; curator inference); CCAMK (Q6AVM3); CIPK27 (Q6ERS0); CIPK16 (Q6ERS4); WNK4 (Q6EU49); CPK10 (Q6F3A6; curator inference); SIT1 (Q6H7D2; physiological direction left-to-right; experimental; PMID:24907341); CIPK26 (Q6H7U5); CPK15 (Q6I587; curator inference); CPK16 (Q6I5I8; curator inference); RLCK185 (Q6I5Q6; curator inference); CDKC-1 (Q6I5Y0); SERK4 (Q6K4T4; curator inference); CDKG-1 (Q6K5F8); CPK6 (Q6K968; curator inference); CKI1 (Q6K9N1; experimental; PMID:14535884); MPK9 (Q6L5D4); MPK17 (Q6L5F7); CIPK31 (Q6X4A2); NEK6 (Q6YY75; curator inference); CPK4 (Q6Z2M9; curator inference); MPK3 (Q6Z437); BAK1 (Q6Z4U4; curator inference); CDKF-4 (Q6Z8C8); CIPK6 (Q6Z9F4); CDKC-1 (Q6ZAG3); BRL3 (Q6ZCZ2; curator inference); NEK3 (Q6ZEZ5; curator inference); SAPK6 (Q6ZI44); CPK21 (Q6ZIU9; curator inference); CIPK23 (Q6ZLP5); CPK8 (Q75GE8; curator inference); CIPK7 (Q75GK4); SAPK10 (Q75H77); CR4 (Q75J39; experimental; PMID:22899082); MPK14 (Q75KK8); CIPK17 (Q75L42); SAPK1 (Q75LR7); SAPK9 (Q75V57); MSL1 (Q7F8Q9; by sequence model); LECRK4 (Q7FAZ0; curator inference); LECRK2 (Q7FAZ2; curator inference); LECRK1 (Q7FAZ3; curator inference); BRL2 (Q7G768; curator inference); CIPK2 (Q7X996); CPK17 (Q7XIM0; curator inference); IRE1 (Q7XIT1; curator inference); CIPK29 (Q7XIW5); SAPK5 (Q7XKA8); SAPK7 (Q7XQP4); STRK1 (Q7XR88; experimental; PMID:29581216); CPK12 (Q7XSQ5; curator inference); CDKG-2 (Q7XUF4); SIT2 (Q7XUN6; physiological direction left-to-right; by similarity); SERK2 (Q7XV05; curator inference); SAPK8 (Q7Y0B9); CPK20 (Q84SL0; by similarity); CDKF-3 (Q84SN3); MPK1 (Q84UI5); HD16 (Q852L0; curator inference); CPK11 (Q852N6; curator inference); OSK3 (Q852Q0; experimental; PMID:9870704); OSK4 (Q852Q1; experimental; PMID:9870704); OSK1 (Q852Q2; experimental; PMID:9870704); CDKB1-1 (Q8L4P8); CIPK3 (Q8LIG4); CPK3 (Q8LPZ7; curator inference); MSP1 (Q8RZV7; by sequence model); BRI1 (Q942F3; curator inference); NEK5 (Q94CU5; curator inference); PID2 (Q94E49); SERL2 (Q9FP13; curator inference); CPK13 (Q9FXQ3; curator inference); CIPK1 (Q9LGV5); CIPK5 (Q9LWM4); GSK1 (Q9LWN0; curator inference); PHOT2 (Q9ST27)
- Pediculus humanus subsp. corporis (Body louse): Pink1 (E0W1I1; experimental; PMID:22645651, PMID:29160309)
- Physcomitrium patens (Spreading-leaved earth moss) (Physcomitrella patens): MEKK1b (A9RVK2; by similarity); MKK1a (A9RWC9; by similarity); MKK1c (A9S5R3; by similarity); MPK4b (A9S9Q8; experimental; PMID:27268428); MKK1b (A9SR33; by similarity); MEKK1a (A9SY39; by similarity); MPK4a (A9T142; experimental; PMID:27268428); SRK2A (A9TF79; experimental; PMID:27268428); CERK1 (A9TXT1; by similarity)
- Phytophthora infestans (Potato late blight agent) (Botrytis infestans): CRN8 (Q2M405; experimental; PMID:22927814); PKZ1 (Q8GVC7; by similarity)
- Plasmodium berghei (strain Anka): CDPK3 (A0A509AFG4; by similarity); eIK2 (A0A509AH51; physiological direction left-to-right; curator inference; PMID:20584882); CDPK1 (A0A509AHB6; by similarity); PKG (A0A509AKL0; by similarity); CDPK6 (A0A509ALV6; by similarity); PK4 (A0A509AMC3; physiological direction left-to-right; experimental; PMID:29241041); CDPK5 (A0A509AQE6; by similarity); CDPK4 (P62345; experimental; PMID:15137943); CRK2 (Q4Z6R1; by similarity)
- Plasmodium falciparum: PK4 (O43948; physiological direction left-to-right; experimental; PMID:9371731)
- Plasmodium falciparum (isolate 3D7): CDPK5 (A0A5K1K8H0; experimental; PMID:20466936, PMID:31915223); PK4 (C6KTB8; physiological direction left-to-right; experimental; PMID:22355110, PMID:29241041); CRK2 (P61075; experimental; PMID:10722743, PMID:12869562, PMID:26094711); CDPK1 (P62344; experimental; PMID:17123645, PMID:18768477, PMID:19307175, PMID:22539638, PMID:23204525, PMID:26149123, PMID:28680058, PMID:32484216, PMID:33024030); eIK2 (Q8I265; physiological direction left-to-right; experimental; PMID:29241041); PKG (Q8I719; experimental; PMID:12068803, PMID:12817987, PMID:25646845, PMID:26149123, PMID:29251493, PMID:30315162, PMID:31239348); CDPK4 (Q8IBS5; experimental; PMID:19307175, PMID:19666141); CDPK2 (Q8ICR0; experimental; PMID:23792132); CK1 (Q8IHZ9; experimental; PMID:26629826); eIK1 (Q8IL26; physiological direction left-to-right; experimental; PMID:19435497, PMID:29241041); CDPK3 (Q9NJU9; by similarity)
- Plasmodium falciparum (isolate Dd2): CK1 (O15726; experimental; PMID:9334178)
- Plasmodium falciparum (isolate K1 / Thailand): CDPK2 (O15865; experimental; PMID:9247932); CDPK1 (P62343; experimental; PMID:8142371, PMID:8440720); PK2 (Q02595); CRK2 (Q07785; experimental; PMID:14604523, PMID:8844681)
- Plasmodium falciparum (isolate NF54): PDCK1 (A0A2I0BVG8; experimental; PMID:27923926); PKG (W7JX98; experimental; PMID:16325279)
- Pneumocystis carinii: MKP2 (O42781; experimental; PMID:9688951); MKP1 (O94737; experimental; PMID:10564487); CBK1 (Q6TGC6)
- Pseudomonas syringae pv. syringae (strain FF5): hopBF1 (P0DXE7; physiological direction left-to-right; experimental; PMID:31522888)
- Pyricularia oryzae (Rice blast fungus) (Magnaporthe oryzae): MPS1 (O13352; physiological direction left-to-right; curator inference; PMID:9770551); GSK1 (Q3S406; experimental; PMID:30776962); PMK1 (Q92246; physiological direction left-to-right; experimental; PMID:8946911)
- Pyricularia oryzae (strain 70-15 / ATCC MYA-4617 / FGSC 8958) (Rice blast fungus) (Magnaporthe oryzae): SSN3 (A4QXX4); YCK1 (G4MYB0; curator inference; PMID:31392921); PMK1 (G4N0Z0; physiological direction left-to-right; experimental; PMID:8946911); MPS1 (G4N374; physiological direction left-to-right; curator inference; PMID:9770551); MKK2 (G4N6Z6; physiological direction left-to-right; curator inference; PMID:28244240); MST11 (G4N7X0; physiological direction left-to-right; curator inference; PMID:15749760); MCK1 (G4NDR3; physiological direction left-to-right; curator inference; PMID:18393612); MST7 (G4NEB8; physiological direction left-to-right; experimental; PMID:15749760); GSK1 (G4NH08; experimental; PMID:30776962); HRR25 (G5EI58; curator inference; PMID:31392921); ATG1 (Q52EB3; by similarity); MST20 (Q7Z8E9); HOG1 (Q9UV51; physiological direction left-to-right; by similarity)
- Rattus norvegicus (Rat): Pik3ca (A0A0G2K344; physiological direction left-to-right; by similarity); Oxsr1 (A0A8I5ZNK2; by similarity); Cdkl5 (A0ABK0LCR6; physiological direction left-to-right; by similarity); Smok (A1A5Q6); Hipk1 (A4L9P5; by similarity); Stk24 (B0LT89); Sbk2 (B1WBU5); Brsk1 (B2DD29); Plk4 (B2GUY1; by similarity); Pink1 (B5DFG1; by similarity); Nek7 (D3ZBE5; physiological direction left-to-right; experimental; PMID:11516946); Map3k10 (D3ZG83); Nek8 (D3ZGQ5); Ulk3 (D3ZHP7; by similarity); Brsk2 (D3ZML2); Nlk (D3ZSZ3; by similarity); Pak5 (D4A280); Eif2ak4 (D4A7V9; by similarity); Stk11 (D4AE59); Cit (E9PSL7; by similarity); Stk10 (E9PTG8); Mink1 (F1LP90); Bcr (F1LXF1; physiological direction left-to-right; by similarity); Trio (F1M0Z1); Prkci (F1M7Y5); Mark1 (O08678; experimental; PMID:9108484); Mark2 (O08679; by similarity); Slk (O08815); Pkn2 (O08874; physiological direction left-to-right; experimental; PMID:9121475); Dclk1 (O08875); Cdk17 (O35831); Cdk18 (O35832); Stk3 (O54748; physiological direction left-to-right; by similarity); Cdc42bpa (O54874; experimental; PMID:9418861); Aurkb (O55099; by similarity); Pdpk1 (O55173); Pnck (O70150); Pim3 (O70444); Stk39 (O88506; by similarity); Taok1 (O88664; experimental; PMID:14517247); Dapk3 (O88764; experimental; PMID:10602480, PMID:11384979, PMID:15096528, PMID:9840928); Camkk2 (O88831); Hipk3 (O88850); Mos (P00539); Prkca (P05696; by similarity); Camk2b (P08413; experimental; PMID:11972023); Prkcd (P09215); Prkce (P09216; by similarity); Prkcz (P09217; experimental; PMID:8378304); Pik3r4 (P0C0R5); Aak1 (P0C1X8; curator inference); Mapk7 (P0C865); Map3k7 (P0C8E4; by similarity); Camk2a (P11275; experimental; PMID:11972023); Raf1 (P11345; physiological direction left-to-right; by similarity); Camk2g (P11730); Camk4 (P13234); Phkg1 (P13286); Araf (P14056); Camk2d (P15791; physiological direction left-to-right; by similarity); Pgk1 (P16617; by similarity); Gsk3a (P18265; by similarity); Gsk3b (P18266; by similarity); Csnk2a1 (P19139; physiological direction left-to-right; experimental; PMID:19330005); Mak (P20793; by similarity); Mapk3 (P21708); Pim1 (P26794); Mapk6 (P27704); Prkaca (P27791; by similarity); Cdk4 (P35426); Pak1 (P35465; experimental; PMID:9032240); Map2k2 (P36506; by similarity); Cdk1 (P39951; by similarity); Mtor (P42346; experimental; PMID:9465032); Cdk11b (P46892; physiological direction left-to-right; by similarity); Akt1 (P47196; curator inference; PMID:9228007); Akt2 (P47197; by similarity); Mapk8 (P49185; experimental; PMID:11121042, PMID:16618812, PMID:21297631, PMID:9516415); Mapk9 (P49186; experimental; PMID:10856240); Mapk10 (P49187); Cdk7 (P51952; by similarity); Limk1 (P53669; physiological direction left-to-right; by similarity); Limk2 (P53670; physiological direction left-to-right; by similarity); Prkaa1 (P54645; experimental; PMID:2369897, PMID:9029219); Stk16 (P57760); Aurka (P59241; by similarity); Nek6 (P59895; curator inference; PMID:11516946); Mapk1 (P63086; by similarity); Prkcg (P63319; by similarity); Rps6kb1 (P67999; experimental; PMID:12183455, PMID:8524831); Prkacb (P68182); Prkcb (P68403; by similarity); Mapk14 (P70618; by similarity); Csnk1a1 (P97633); Camkk1 (P97756); Gak (P97874; by similarity); Kalrn (P97924); Bckdk (Q00972; physiological direction left-to-right; curator inference; PMID:29779826); Map2k1 (Q01986); Cdk5 (Q03114); Nme1 (Q05982; physiological direction left-to-right; by similarity); Sgk1 (Q06226); Csnk1d (Q06486; physiological direction left-to-right; experimental; PMID:15961172); Prkaa2 (Q09137; experimental; PMID:2369897, PMID:9029219); Cdk12 (Q3MJK5); Mknk1 (Q4G050; by similarity); Cdk20 (Q4KM34); Cdk10 (Q4KM47); Map2k7 (Q4KSH7; experimental; PMID:10051439); Hipk4 (Q4V793); Dyrk3 (Q4V8A3; by similarity); Taok3 (Q53UA7); Dclk2 (Q5MPA9); Prp4k (Q5RKH1; physiological direction left-to-right; by similarity); Mknk2 (Q5U2N4); Tnk2 (Q5U2X5); Prkd2 (Q5XIS9; by similarity); Cdkl2 (Q5XIT0); Plk1 (Q62673; by similarity); Cilk1 (Q62726; experimental; PMID:8570168); Csnk1g1 (Q62761); Csnk1g2 (Q62762); Csnk1g3 (Q62763); Pak3 (Q62829); Map2k5 (Q62862); Rock2 (Q62868); Cask (Q62915; physiological direction left-to-right; by similarity); Map3k1 (Q62925); Clk3 (Q63117); Eif2ak2 (Q63184); Eif2ak1 (Q63185; physiological direction left-to-right; by similarity); Uhmk1 (Q63285; curator inference); Pkn1 (Q63433; experimental; PMID:8051089); Camk1 (Q63450; experimental; PMID:8631893, PMID:8702851); Mapk4 (Q63454); Dyrk1a (Q63470; experimental; PMID:22998443); Akt3 (Q63484); Rps6ka1 (Q63531); Mapk12 (Q63538); Snrk (Q63553; experimental; PMID:8654423); Map3k8 (Q63562); Tesk1 (Q63572); Speg (Q63638); Rock1 (Q63644; physiological direction left-to-right; by similarity); Cdk16 (Q63686; experimental; PMID:16461345); Cdk2 (Q63699; experimental; PMID:10542199); Map3k12 (Q63796; by similarity); Cdk9 (Q641Z4; physiological direction left-to-right; by similarity); Pak2 (Q64303; physiological direction left-to-right; by similarity); Prkg2 (Q64595; experimental; PMID:18031684); Prkch (Q64617); Mapkapk3 (Q66H84); Map3k11 (Q66HA1); Nuak2 (Q66HE5; experimental; PMID:11284715, PMID:15893879); Cdkl1 (Q66HE7); Dstyk (Q6XUX2); Camk1g (Q7TNJ7; experimental; PMID:12753081); Stk40 (Q7TNL4); Wnk4 (Q7TPK6; by similarity); Tnni3k (Q7TQP6; by similarity); Cdc42bpb (Q7TT49; by similarity); Mast1 (Q810W7; by similarity); Sgk2 (Q8R4U9); Sgk3 (Q8R4V0); Mark3 (Q8VHF0; by similarity); Stk17b (Q91XS8; experimental; PMID:11481038); Chek1 (Q91ZN7; by similarity); Map4k3 (Q924I2; by similarity); Tesk2 (Q924U5); Trpm7 (Q925B3; by similarity); Wnk1 (Q9JIH7; experimental; PMID:10828064, PMID:12374799, PMID:24803536); Taok2 (Q9JLS3); Cdkl3 (Q9JM01); Nme7 (Q9QXL7; physiological direction left-to-right; by similarity); Ikbkb (Q9QY78; by similarity); Plk3 (Q9R011); Plk2 (Q9R012); Sik1 (Q9R1U5; experimental; PMID:17939993); Prkcq (Q9WTQ0; by similarity); Prkd1 (Q9WTQ1); Mapk13 (Q9WTY9; physiological direction left-to-right; experimental; PMID:10066767, PMID:20826544); Pik3cb (Q9Z1L0; physiological direction left-to-right; by similarity); Eif2ak3 (Q9Z1Z1; physiological direction left-to-right; experimental; PMID:10026192, PMID:9819435); Mapk15 (Q9Z2A6); Ripk3 (Q9Z2P5; by similarity); Sbk1 (Q9Z335)
- Saccharomyces cerevisiae (strain ATCC 204508 / S288c) (Baker's yeast): CDC28 (P00546; by similarity); TPK3 (P05986); CDC7 (P06243); TPK1 (P06244); TPK2 (P06245); SNF1 (P06782; experimental; PMID:15719021, PMID:2557546, PMID:3526554); STE7 (P06784); PBS2 (P08018); SPS1 (P08458); SCH9 (P11792); YPK1 (P12688); KIN1 (P13185); KIN2 (P13186); YAK1 (P14680); KSS1 (P14681); GCN2 (P15442; experimental; PMID:10983975, PMID:17202131, PMID:2188100, PMID:7623840, PMID:8798780); CKA1 (P15790; by similarity); FUS3 (P16892); PHO85 (P17157; experimental; PMID:10490639, PMID:12407105, PMID:7973730, PMID:7973731, PMID:8108735, PMID:9584169); YPK2 (P18961); CKA2 (P19454; by similarity); MCK1 (P21965); DBF2 (P22204); KIN3 (P22209); NPR1 (P22211); RAD53 (P22216); VPS15 (P22219; physiological direction left-to-right; experimental; PMID:1756716, PMID:1988155, PMID:7989323); CMK2 (P22517); YCK1 (P23291); YCK2 (P23292); SGV1 (P23293; physiological direction left-to-right; experimental; PMID:11390638, PMID:10982824); STE11 (P23561); PKC1 (P24583); MEK1 (P24719); SAT4 (P25333); KIN82 (P25341); KCC4 (P25389); SSK22 (P25390); CMK1 (P27466); CDC15 (P27636); PRR1 (P28708; experimental; PMID:16319894); HRR25 (P29295; experimental; PMID:1495994); PSK1 (P31374); DBF20 (P32328); KNS1 (P32350); IRE1 (P32361; physiological direction left-to-right; experimental; PMID:18191223, PMID:8663458, PMID:9528768); HOG1 (P32485; physiological direction left-to-right; experimental; PMID:10805732, PMID:11230135, PMID:12482976, PMID:38270553); MKK1 (P32490); MKK2 (P32491); CDC5 (P32562; experimental; PMID:11371343, PMID:12056824); IME2 (P32581); TOR2 (P32600; experimental; PMID:8846782); ALK2 (P32789); ELM1 (P32801); SWE1 (P32944); HSL1 (P34244); TOR1 (P35169; experimental; PMID:10436010); PTK1 (P36002); NNK1 (P36003); KKQ8 (P36004); KDX1 (P36005); YPK3 (P38070; experimental; PMID:11062466); AKL1 (P38080); TEL1 (P38110); MEC1 (P38111); CHK1 (P38147); RIM11 (P38615); RCK1 (P38622); RCK2 (P38623); KSP1 (P38691); KIC1 (P38692); HAL5 (P38970); SAK1 (P38990); IPL1 (P38991; experimental; PMID:10975519, PMID:22561345); DUN1 (P39009); SSN3 (P39073; experimental; PMID:10360183, PMID:11331604, PMID:12200444, PMID:12520306, PMID:14749387, PMID:15687503, PMID:9702190); YCK3 (P39962); RIO2 (P40160; experimental; PMID:12690111); PRK1 (P40494; curator inference); BUB1 (P41695; curator inference; PMID:7969164); SMK1 (P41808); RIM15 (P43565); CAK1 (P43568); ALK1 (P43633); TOS3 (P43637); IKS1 (P47042); PTK2 (P47116); CLA4 (P48562); MRK1 (P50873); ATG1 (P53104; experimental; PMID:24440502, PMID:24905091, PMID:28821724); FMP48 (P53233); BUD32 (P53323; curator inference; PMID:12023889); SSK2 (P53599); FPK1 (P53739); CBK1 (P53894); ARK1 (P53974); MPS1 (P54199; experimental; PMID:11278681, PMID:22561345); SLT2 (Q00772); BCK1 (Q01389); KIN4 (Q01919); FRK1 (Q03002); PKH3 (Q03306); PKH1 (Q03407); STE20 (Q03497); TDA1 (Q03533); SKY1 (Q03656); VHS1 (Q03785); ISR1 (Q06098); PSK2 (Q08217); HRK1 (Q08732); ENV7 (Q12003); RTK1 (Q12100); YPL150W (Q12152); RIO1 (Q12196; experimental; PMID:12135737); YGK3 (Q12222); PKH2 (Q12236); GIN4 (Q12263); PRR2 (Q12310; experimental; PMID:11062466, PMID:16319894); SKM1 (Q12469); SKS1 (Q12505)
- Salmonella typhimurium (strain LT2 / SGSC1412 / ATCC 700720): rdoA (Q8ZKU8; experimental; PMID:17302814)
- Schizosaccharomyces pombe (strain 972 / ATCC 24843) (Fission yeast): orb6 (O13310); fin1 (O13839); hri1 (O13889); hrk1 (O13924); srb10 (O13958); hal4 (O14019); ppk11 (O14047); pit1 (O14132); wis4 (O14299); sid1 (O14305); ksp1 (O14328); tor1 (O14356; curator inference; PMID:12805221); rio1 (O42650); cmk2 (O42844; experimental; PMID:12135745); vps15 (O42900); ppk30 (O43066); mde3 (O43077); ppk25 (O59697); oca2 (O59763; by similarity); ark1 (O59790; by similarity); ppk23 (O60145); cki3 (O74135); win1 (O74304); ppk33 (O74426); pef1 (O74456); SPCC70.05c (O74526); ssp2 (O74536; by similarity); tel1 (O74630); ppk27 (O74815); nak1 (O75011); mph1 (O94235); ppk31 (O94324); ppk35 (O94487); ire1 (O94537; physiological direction left-to-right; curator inference; PMID:15821139); srk1 (O94547; experimental; PMID:15629716); ppk24 (O94647); bub1 (O94751; by similarity); cdc2 (P04551; by similarity); cdr1 (P07334); ran1 (P08092); byr1 (P10506); kin1 (P22987); spk1 (P27638); byr2 (P28829; by similarity); mik1 (P30290); wis1 (P33886); chk1 (P34208); pck1 (P36582); pck2 (P36583); csk1 (P36615); dsk1 (P36616); cek1 (P38938); cka1 (P40231; by similarity); cki1 (P40233); cki2 (P40234); hhp1 (P40235); hhp2 (P40236); pka1 (P40376); cdc7 (P41892); ssp1 (P50526); shk1 (P50527); plo1 (P50528; by similarity); sck1 (P50530); hsk1 (P50582); cdr2 (P87050); rad3 (Q02099); prp4 (Q07538); cds1 (Q09170); pom1 (Q09690; experimental; PMID:19474792, PMID:24508166, PMID:25720772); ppk8 (Q09792); ppk5 (Q09815); ppk14 (Q09831); sty1 (Q09892; physiological direction left-to-right; by similarity); sid2 (Q09898); shk2 (Q10056); ppk13 (Q10078); lkh1 (Q10156); mek1 (Q10292); sck2 (Q10364); mkh1 (Q10407); gsk3 (Q10452); ksg1 (Q12701; experimental; PMID:12805221, PMID:22976295); psk1 (Q12706; experimental; PMID:22976295); ppk18 (Q8TFG6); spm1 (Q92398); cdk9 (Q96WV9); ppk1 (Q9HFF4); gcn2 (Q9HGN1; by similarity); ppk15 (Q9P6P3); cmk1 (Q9P7I2); gad8 (Q9P7J8; experimental; PMID:12805221); SPAP27G11.07c (Q9P7N1; by similarity); mug51 (Q9P7Q6; by similarity); rio2 (Q9P7W5); spo4 (Q9UQY9); gsk31 (Q9URT9); ppk16 (Q9URY1); ppk29 (Q9USS2); ppk22 (Q9USX7); hri2 (Q9UTE5); ppk6 (Q9UTH3); ppk34 (Q9UU87); ppk21 (Q9Y7J6); tor2 (Q9Y7K2; experimental; PMID:22976295); atg1 (Q9Y7T4; by similarity); skh1 (Q9Y884)
- Shewanella oneidensis (strain ATCC 700550 / JCM 31522 / CIP 106686 / LMG 19005 / NCIMB 14063 / MR-1): hipA (Q8EIX3; experimental; PMID:25056321)
- Solanum lycopersicum (Tomato) (Lycopersicon esculentum): PTI1 (Q41328; experimental; PMID:8521516); CURL3 (Q8GUQ5)
- Streptococcus pneumoniae: stkP (Q8KY50; experimental; PMID:15720398)
- Streptococcus pneumoniae (strain ATCC BAA-255 / R6): stkP (Q8DNS0; experimental; PMID:22211696)
- Streptococcus pneumoniae serotype 2 (strain D39 / NCTC 7466): stkP (Q04J43; experimental; PMID:22431591)
- Streptococcus pneumoniae serotype 4 (strain ATCC BAA-334 / TIGR4): stkP (Q97PA9; experimental; PMID:20223804)
- Suid herpesvirus 1 (strain NIA-3) (SuHV-1) (Pseudorabies virus (strain NIA-3)): PK (P24381; experimental; PMID:17499381, PMID:33167340, PMID:34985995); UL13 (P30662; experimental; PMID:35199383)
- Sulfolobus acidocaldarius (strain ATCC 33909 / DSM 639 / JCM 8929 / NBRC 15157 / NCIMB 11770): arnS (Q4J9K4; experimental; PMID:27731916)
- Synechococcus elongatus (strain ATCC 33912 / PCC 7942 / FACHB-805) (Anacystis nidulans R2): kaiC (Q79PF4; physiological direction left-to-right and right-to-left; experimental; PMID:15347809, PMID:15347812, PMID:10618446, PMID:12727878, PMID:22304631)
- Synechocystis sp. (strain ATCC 27184 / PCC 6803 / Kazusa): spkD (P54735; curator inference; PMID:12168951); spkF (P73469; curator inference; PMID:12168951); kaiC2 (P73860; physiological direction left-to-right; curator inference; PMID:23449916); spkB (P74297; curator inference; PMID:12732981); spkG (P74451; curator inference); kaiC3 (P74503; physiological direction left-to-right; curator inference; PMID:23449916); kaiC1 (P74646; curator inference; PMID:23449916, PMID:31767776); spkC (P74745; curator inference; PMID:12168951); spkH (Q55680; experimental; PMID:37209809); spkA (Q9FAB3; curator inference; PMID:11160079)
- Toxoplasma gondii: ROP34 (A0A7J6K7I9; by similarity); ROP35 (A0A7J6K7Y0; experimental; PMID:30850550); ROP18 (Q2PAY2; curator inference; PMID:23144612); rop17 (Q2PAY3; curator inference; PMID:24832449); (Q6QNM1); PKG (Q8MMZ7; experimental; PMID:11897122, PMID:12455981)
- Tribolium castaneum (Red flour beetle): Pink1 (D6WMX4; experimental; PMID:22645651, PMID:24751536, PMID:25474007, PMID:26116755, PMID:26784449, PMID:28980524, PMID:29475881, PMID:29991771, PMID:32484300)
- Trypanosoma brucei brucei: CK1.2 (B9VVJ6; physiological direction left-to-right; experimental; PMID:19450734, PMID:27002830); CRK1 (P38973); CRK2 (P54665); CRK3 (P54666); NRKB (Q03428); NRKA (Q08942)
- Trypanosoma brucei brucei (strain 927/4 GUTat10.1): AUK1 (Q384J7; experimental; PMID:16835447, PMID:17940067, PMID:19320832, PMID:19750216, PMID:24224936, PMID:39196069); TLK2 (Q57YS8; experimental; PMID:17940067); TLK1 (Q584I8; experimental; PMID:17940067)
- Vaccinia virus (strain Western Reserve) (VACV) (Vaccinia virus (strain WR)): OPG187 (P16913; experimental; PMID:1602551); OPG054 (Q89121)
- Xenopus laevis (African clawed frog): map3k13-b (A7J1T0); map3k13-a (A7J1T2); stk10-a (B7ZR30); limk1 (O42565; physiological direction left-to-right; by similarity); raf1 (P09560; physiological direction left-to-right; by similarity); rps6ka (P10665); (P10666); mos (P12965); cdk7 (P20911; by similarity); cdk2 (P23437; experimental; PMID:10202150); cdk1-b (P24033; by similarity); mapk1 (P26696); csnk2a1 (P28020; physiological direction left-to-right; by similarity); cdk1-a (P35567; by similarity); map2k3 (P39746); mapk14 (P47812); cdk5 (P51166); csnk1a1 (P67963); plk1 (P70032); map2k1 (Q05116); map2k2 (Q07192); dyrk1a (Q2TAE3; by similarity); ulk3 (Q4V7Q6; by similarity); cdk9-a (Q4V862); mapk15 (Q501Q9); csnk1d (Q5BP74; physiological direction left-to-right; experimental; PMID:15893604); hunk-a (Q5XHI9; by similarity); cdk8 (Q66KH9); dstyk (Q67E01); mast3 (Q6AX33); taok3 (Q6DD27); aurkb-a (Q6DE08; experimental; PMID:11350965, PMID:12221116); chek1 (Q6DE87; experimental; PMID:11133168, PMID:14767054); tbk1 (Q6DFJ6; by similarity); cdk14 (Q6DJM7); sgk1-b (Q6GLY8); taok2 (Q6GPK9); aurkb-b (Q6GPL3; by similarity); sgk1-a (Q6GPN6); stk3 (Q6IP06); akt2-b (Q6IP76; by similarity); csnk1g1 (Q6NRT0); mastl (Q6NTJ3; experimental; PMID:21164013, PMID:21164014); taok1-a (Q6NU21); pdik1-a (Q6NU47); pdik1-b (Q6NU98); mknk2 (Q6P431); stk4 (Q6PA14; physiological direction left-to-right; by similarity); plk4 (Q6PAD2); hunk-b (Q6VZ17; by similarity); prkcb (Q7LZQ8; by similarity); map3k10 (Q7T2V3); akt2-a (Q7ZX15; by similarity); cdk9-b (Q7ZX42); taok1-b (Q7ZYJ0); nek9 (Q7ZZC8; physiological direction left-to-right; by similarity); pak3 (Q8AXB4); nlk.2 (Q8QGV6; experimental; PMID:17785444); mapk8 (Q8QHK8); stk11 (Q91604; by similarity); pkmyt1 (Q91618; curator inference); cdk4 (Q91727); aurka-b (Q91819; by similarity); aurka-a (Q91820; experimental; PMID:10329703, PMID:9454730); melk (Q91821); pim3 (Q91822); akt1 (Q98TY9; by similarity); atr (Q9DE14; physiological direction left-to-right; by similarity); prkdc (Q9DEI1; by similarity); camk2d (Q9DG02; physiological direction left-to-right; by similarity); mknk1 (Q9YGW0; by similarity)
- AKT8 murine leukemia virus: V-AKT (P31748)
- Acanthamoeba polyphaga mimivirus (APMV): MIMI_L673 (Q5UNT1); MIMI_L670 (Q5UNT4); MIMI_R679 (Q5UNT7); MIMI_L268 (Q5UPU3); MIMI_R301 (Q5UPZ2); MIMI_L205 (Q5UQ24); MIMI_R517 (Q5UQ78); MIMI_L232 (Q5UQC1); MIMI_R818 (Q5UQG7); MIMI_R400 (Q5UQJ6); MIMI_R826 (Q7T6X2); MIMI_R436 (Q7T6Y1); MIMI_R831 (Q7T6Y2)
- Acaryochloris marina (strain MBIC 11017): kaiC (Q6L8L1; by sequence model)
- Aedes aegypti (Yellowfever mosquito) (Culex aegypti): SAK (Q16W24); Cdk8 (Q17IE8)
- African swine fever virus (isolate Pig/Kenya/KEN-50/1950) (ASFV): Ken-133 (P0C8F4)
- African swine fever virus (isolate Tick/Malawi/Lil 20-1/1983) (ASFV): Mal-129 (P34206)
- African swine fever virus (isolate Tick/South Africa/Pretoriuskop Pr4/1996) (ASFV): Pret-133 (P0C8F2)
- African swine fever virus (isolate Warthog/Namibia/Wart80/1980) (ASFV): War-131 (P0C8F3)
- African swine fever virus (strain Badajoz 1971 Vero-adapted) (Ba71V) (ASFV): Ba71V-121 (P42493)
- Ailuropoda melanoleuca (Giant panda): CDK12 (D2H526); MASTL (D2HXI8; by similarity); DCLK2 (D2I3C6)
- Ajellomyces capsulatus (Darling's disease fungus) (Histoplasma capsulatum): CDC2 (P54119; by similarity)
- Alternaria brassicicola (Dark leaf spot agent): HOG1 (Q52PH6; physiological direction left-to-right; by similarity)
- Ancylostoma caninum (Dog hookworm): JNK-1 (Q9U6D2)
- Anoxybacillus flavithermus (strain DSM 21510 / WK1): spoIIAB (B7GKG6; by sequence model)
- Antirrhinum majus (Garden snapdragon): CDC2A (Q38772); CDC2B (Q38773); CDC2C (Q38774); CDC2D (Q38775)
- Aotus nancymaae (Ma's night monkey): STK4 (A4K2W5; physiological direction left-to-right; by similarity)
- Apis mellifera (Honeybee): DSTYK (Q1L6Q1; by similarity)
- Aplysia californica (California sea hare): (P21901); PRKC1 (Q16974); PRKC2 (Q16975)
- Apteryx australis (Southern brown kiwi): MOS (P87347)
- Archaeoglobus fulgidus (strain ATCC 49558 / DSM 4304 / JCM 9628 / NBRC 100126 / VC-16): rio1 (O28471); AF_0665 (O29592; by similarity); rio2 (O30245)
- Arthrobotrys oligospora (strain ATCC 24927 / CBS 115.81 / DSM 1491) (Nematode-trapping fungus) (Didymozoophaga oligospora): TPK2 (G1X456; by similarity); HOG1 (G1XJZ4; physiological direction left-to-right; by similarity)
- Ascaris suum (Pig roundworm) (Ascaris lumbricoides): CAPK (P49673)
- Aspergillus clavatus (strain ATCC 1007 / CBS 513.65 / DSM 816 / NCTC 3887 / NRRL 1 / QM 1276 / 107): mpkC (A1CAF0); atg1 (A1CHL6; by similarity); ssn3 (A1CL96); bud32 (A1CLD2; by similarity); hog1 (A1CPG7; physiological direction left-to-right; by similarity)
- Aspergillus fischeri (strain ATCC 1020 / DSM 3700 / CBS 544.65 / FGSC A1164 / JCM 1740 / NRRL 181 / WB 181) (Neosartorya fischeri): atg1 (A1CX69; by similarity); hog1 (A1D2C9; physiological direction left-to-right; by similarity); ssn3 (A1D624); mpkc (A1DES4)
- Aspergillus fumigatus (strain CBS 144.89 / FGSC A1163 / CEA10) (Neosartorya fumigata): mkk2 (B0XPE4; physiological direction left-to-right; curator inference; PMID:19715768); sakA (B0XR80; physiological direction left-to-right; curator inference; PMID:26878695); bck1 (B0XXN8; physiological direction left-to-right; curator inference; PMID:19715768); mpkC (B0Y462; physiological direction left-to-right; curator inference; PMID:26878695); mpkA (B0Y4X4; physiological direction left-to-right; curator inference; PMID:17981060); mpkB (B0Y8W7; physiological direction left-to-right; curator inference; PMID:30914505); AFUB_078980 (B0Y8Y4; curator inference)
- Aspergillus glaucus (Eurotium herbariorum): hog1 (Q38HL5; physiological direction left-to-right; by similarity)
- Aspergillus niger: pkcA (Q00078)
- Aspergillus niger (strain ATCC MYA-4892 / CBS 513.88 / FGSC A1513): sepH (A2QHV0; by similarity); atg1 (A2QIL5; by similarity); mpkC (A2QN07); hog1 (A2QRF6; physiological direction left-to-right; by similarity); ssn3 (A2QU77)
- Aspergillus oryzae (strain ATCC 42149 / RIB 40) (Yellow koji mold): bud32 (Q2U3T8; by similarity); mpkC (Q2U469); tel1 (Q2U639); ssn3 (Q2UC58); atg1 (Q2UGZ7; by similarity); ste20 (Q2ULU3)
- Aspergillus terreus (strain NIH 2624 / FGSC A1156): mpkC (Q0CIC7); sepH (Q0CL79; by similarity); atg1 (Q0CLX3; by similarity); ssn3 (Q0CQK1); hog1 (Q0D0P5; physiological direction left-to-right; by similarity)
- Atheris nitschei (Great lakes bush viper): MOS (Q8QHF0)
- Atheris squamigera (Variable bush viper): MOS (Q8AX02)
- Aureobasidium melanogenum (Aureobasidium pullulans var. melanogenum): HOG1 (A0A5B9GBF0; physiological direction left-to-right; by similarity)
- Autographa californica nuclear polyhedrosis virus (AcMNPV): PK1 (P41415); PK2 (P41676)
- Avian retrovirus IC10: V-RMIL (P10533)
- Avian retrovirus MH2: V-MIL (P00531)
- Avian rous-associated virus type 1: V-RMIL (P27966)
- Bacillus anthracis: spoIIAB (Q81MF4; by sequence model); prkC (Q81WH6); rsbW (Q9K5J7; by sequence model)
- Bacillus anthracis (strain A0248): rsbW (C3P2P9; by sequence model); spoIIAB (C3P7L0; by sequence model)
- Bacillus anthracis (strain CDC 684 / NRRL 3495): rsbW (C3LD19; by sequence model); spoIIAB (C3LIU0; by sequence model)
- Bacillus cereus (strain 03BB102): spoIIAB (C1EQU8; by sequence model); rsbW (C1EZZ5; by sequence model)
- Bacillus cereus (strain AH187): spoIIAB (B7HN53; by sequence model); rsbW (B7HYQ6; by sequence model)
- Bacillus cereus (strain AH820): rsbW (B7JCS0; by sequence model); spoIIAB (B7JLS6; by sequence model)
- Bacillus cereus (strain ATCC 10987 / NRS 248): spoIIAB (Q731M3; by sequence model); cotH (Q739M5; physiological direction left-to-right; by similarity); rsbW (Q73CI0; by sequence model)
- Bacillus cereus (strain ATCC 14579 / DSM 31 / CCUG 7414 / JCM 2152 / NBRC 15305 / NCIMB 9373 / NCTC 2599 / NRRL B-3711): spoIIAB (Q819B3; by sequence model); rsbW (Q81H23; by sequence model)
- Bacillus cereus (strain B4264): spoIIAB (B7H965; by sequence model); rsbW (B7HFX0; by sequence model)
- Bacillus cereus (strain G9842): rsbW (B7IK73; by sequence model); spoIIAB (B7IWI6; by sequence model)
- Bacillus cereus (strain Q1): rsbW (B9ISD5; by sequence model); spoIIAB (B9IWT7; by sequence model)
- Bacillus cereus (strain ZK / E33L): spoIIAB (Q635K7; by sequence model); rsbW (Q63F14; by sequence model)
- Bacillus cytotoxicus (strain DSM 22905 / CIP 110041 / 391-98 / NVH 391-98): spoIIAB (A7GS97; by sequence model)
- Bacillus licheniformis: rsbW (O50231; by sequence model); spoIIAB (P26778; by sequence model)
- Bacillus licheniformis (strain ATCC 14580 / DSM 13 / JCM 2505 / CCUG 7422 / NBRC 12200 / NCIMB 9375 / NCTC 10341 / NRRL NRS-1264 / Gibson 46): spoIIAB (Q65HU3; by sequence model); rsbW (Q65N49; by sequence model)
- Bacillus mycoides (strain KBAB4) (Bacillus weihenstephanensis): spoIIAB (A9VFH8; by sequence model); rsbW (A9VHG0; by sequence model)
- Bacillus pumilus (strain SAFR-032): rsbW (A8FA73; by sequence model); spoIIAB (A8FET0; by sequence model)
- Bacillus thuringiensis (strain Al Hakam): rsbW (A0RAL4; by sequence model); spoIIAB (A0RI78; by sequence model)
- Bacillus thuringiensis subsp. konkukian (strain 97-27): spoIIAB (Q6HE93; by sequence model); rsbW (Q6HMH0; by sequence model)
- Bacillus velezensis (strain DSM 23117 / BGSC 10A6 / LMG 26770 / FZB42) (Bacillus amyloliquefaciens subsp. plantarum): rsbW (A7Z1M9; by sequence model); spoIIAB (A7Z692; by sequence model)
- Badhamia polycephala (Many-headed slime mold) (Physarum polycephalum): (P80197); (Q45FA5; by similarity)
- Beauveria bassiana (White muscardine disease fungus) (Tritirachium shiotae): HOG1 (Q6PWX2; physiological direction left-to-right; by similarity)
- Beauveria bassiana (strain ARSEF 2860) (White muscardine disease fungus) (Tritirachium shiotae): ATG1 (J4W0G2; by similarity)
- Bifidobacterium longum (strain NCC 2705): pknA2 (Q8G4G1); pknB (Q8G6P9)
- Blastobotrys adeninivorans (Yeast) (Arxula adeninivorans): hog1 (Q702W0; physiological direction left-to-right; by similarity)
- Blumeria graminis (Powdery mildew) (Oidium monilioides): HOG1 (Q8TGA9; physiological direction left-to-right; by similarity)
- Bordetella bronchiseptica (strain ATCC BAA-588 / NCTC 13252 / RB50) (Alcaligenes bronchisepticus): btrW (Q7WLV0)
- Botrytis cinerea (Noble rot fungus) (Botryotinia fuckeliana): atg1 (Q6H9I1; by similarity)
- Botrytis cinerea (strain B05.10) (Noble rot fungus) (Botryotinia fuckeliana): hog1 (A1IVT7; physiological direction left-to-right; by similarity); atg1 (A6RYB8; by similarity)
- Bovine herpesvirus 1.2 (strain ST) (BoHV-1) (Infectious bovine rhinotracheitis virus): (Q08097)
- Brassica oleracea var. viridis (Flowering kale) (Brassica oleracea var. acephala): SRK6 (Q09092)
- Caenorhabditis briggsae: mbk-2 (A8WJR8; by similarity); kin-29 (A8WRV1; by similarity); vrk-1 (A8WU31; by similarity); pkc-3 (A8WUG4; by similarity); let-502 (A8WVU9; by similarity); mom-4 (A8WWX1; by similarity); unc-43 (A8WXF6; by similarity); par-1 (A8WYE4; by similarity); par-4 (A8X0C4; by similarity); mbk-1 (A8X4H1; by similarity); egl-4 (A8X6H1; by similarity); cmk-1 (A8X6H4; by similarity); dlk-1 (A8X775; by similarity); cdk-1 (A8XA58; by similarity); sax-1 (A8XJL7; by similarity); CBG14305 (A8XJQ6; by similarity); cst-1 (A8XJW8; by similarity); sgk-1 (A8XNJ6; by similarity); dkf-2 (A8XQD5; by similarity); lit-1 (A8XSC1; by similarity); kin-1 (A8XW88; by similarity); dkf-1 (A8XWC4; by similarity); cdk-8 (P0C661); smg-1 (Q61CW2); spk-1 (Q61IS6; by similarity); chk-1 (Q61RA2); lin-45 (Q61UC4; by similarity); air-2 (Q61XD3); zyg-1 (Q621J7); wee-1.3 (Q626B1; by similarity)
- Caldanaerobacter subterraneus subsp. tengcongensis (strain DSM 15242 / JCM 11007 / NBRC 100824 / MB4) (Thermoanaerobacter tengcongensis): sps1 (Q8R9T6); spoIIAB (Q8RAA8; by sequence model)
- Callithrix jacchus (White-tufted-ear marmoset) (Simia Jacchus): CDK14 (B0VXE8)
- Candida albicans (Yeast): CLA4 (O14427); CST20 (P0CY23); STE7 (P0CY25); PKC1 (P43057); MKC1 (P43068); SNF1 (P52497); PHO85 (Q9HGY5)
- Candida albicans (strain WO-1) (Yeast): CEK1 (C4YGK0); HST7 (C4YLK8); CST20 (C4YRB7)
- Candida glabrata (strain ATCC 2001 / BCRC 20586 / JCM 3761 / NBRC 0622 / NRRL Y-65 / CBS 138) (Yeast) (Nakaseomyces glabratus): SNF1 (Q00372); HOG1 (Q6FIU2; physiological direction left-to-right; by similarity); KKQ8 (Q6FJ85); SSN3 (Q6FKC6); PHO85 (Q6FKD4); ATG1 (Q6FL58; physiological direction left-to-right; by similarity); STE20 (Q6FN53); CBK1 (Q6FP74); BUR1 (Q6FQ83); HAL5 (Q6FQH2); PTK2 (Q6FRE7); VPS15 (Q6FRH8; physiological direction left-to-right; by similarity); TEL1 (Q6FRZ9); BUD32 (Q6FTW0; by similarity); KSP1 (Q6FUI0; curator inference; PMID:41718479); IPL1 (Q6FV07; by similarity); MEC1 (Q6FX42)
- Candida tropicalis (Yeast): SNF1 (O94168)
- Candidozyma auris (Yeast) (Candida auris): HOG1 (A0A2H0ZKS0; physiological direction left-to-right; by similarity)
- Canis lupus familiaris (Dog) (Canis familiaris): AURKA (A0A8I3S724; by similarity); NLK (E2QWQ2; by similarity); MASTL (E2RJI4; by similarity); MAPK14 (O02812; by similarity); MAP2K2 (Q1HG70; by similarity); DSTYK (Q4VSN4); NME1 (Q50KA9; physiological direction left-to-right; by similarity); PRKCD (Q5PU49); PRKACA (Q8MJ44; by similarity); PRKDC (Q8WN22; by similarity)
- Capsicum annuum (Capsicum pepper): MK2 (Q9LKZ1; by similarity); MK1 (Q9LKZ2; by similarity)
- Cavia porcellus (Guinea pig): SLK (O55092)
- Ceratodon purpureus (Fire moss) (Dicranum purpureum): PHY1 (P25848)

Enzyme classification: EC 2.7.11.1, non-specific serine/threonine protein kinase; EC 2.7.11.11, cAMP-dependent protein kinase; EC 2.7.11.12, cGMP-dependent protein kinase; EC 2.7.11.13, protein kinase C; EC 2.7.11.17, calcium/calmodulin-dependent protein kinase; EC 2.7.11.21, polo kinase; EC 2.7.11.22, cyclin-dependent kinase; EC 2.7.11.24, mitogen-activated protein kinase; EC 2.7.11.25, mitogen-activated protein kinase kinase kinase; EC 2.7.11.34, NEK6-subfamily protein kinase; EC 2.7.11.35, CRIK-subfamily protein kinase; EC 2.7.11.36, MASTL-subfamily protein kinase; EC 2.7.11.37, MAST-subfamily kinase; EC 2.7.11.38, NEK9 subfamily protein kinase; EC 2.7.11.39, ROCK-subfamily protein kinase; EC 2.7.12.1, dual-specificity kinase; EC 2.7.12.2, mitogen-activated protein kinase kinase
Gene Ontology function: GO:0106310 protein serine kinase activity
Cross-references: EcoCyc PROTEIN-KINASE-RXN; MetaCyc PROTEIN-KINASE-RXN; KEGG R00162
Rhea entry RHEA:17989. (part 3 of 4)
